Papaverine
Canis lupus familiaris, Comparative Toxicogenomics Database, MeSH D010208

Effects on cell and tissue processes:
- Papaverine results in decreased regulation of blood pressure, in Aorta (PMID 8287414)
- Papaverine results in increased regulation of heart rate, in Heart (PMID 8287414)
- Papaverine results in increased vasodilation, in Coronary Vessels (PMID 2841874)
- Papaverine results in increased vasodilation, in Blood Vessels (PMID 1037267)
- Papaverine results in increased vasodilation, in Femoral Artery (PMID 6510843)
- Papaverine results in increased vasodilation, in Renal Artery (PMID 6510843)
